Pathway figure: Distinct modes of MET activation
Paper: Targeting MET in non-small cell lung cancer brain metastases: from molecular mechanism to precision therapy. Xinyu Wang, et al. J Transl Med. 2026;24(NA). PMC13169542, F4
Automatic matches of the figure's words to Homo sapiens gene names (unchecked): HGF, IL6, SOS1, PIK3CA, PIK3CB, PIK3CD, PIK3CG, PIK3R3, PIK3R4, PIK3R5, PIK3R6, PIK3R1, PIK3R2, KRAS, HRAS, NRAS, SOAT1, STAT1, STAT2, STAT3, STAT4, STAT6, STAT5A, STAT5B, MAPK8, MAPK9, MAPK10, MET

Caption: Distinct modes of MET activation. MET signaling can be activated via (i) oncogene expedience, driven by the tumor microenvironment and coordinated activity of multiple pathways (e.g., RAS, PI3K, JNK/STAT), or (ii) oncogene addiction, resulting from driver mutations that induce constitutive MET hyperactivation, rendering tumor cells reliant on core pathways and sensitive to direct MET inhibition
